Pathway figure: Schematic representation of magnoflorine biosynthetic pathway and the expression profile of those unigenes of the C
Paper: Novel findings to the biosynthetic pathway of magnoflorine and taspine through transcriptomic and metabolomic analysis of Croton draco (Euphorbiaceae). Anahí Canedo-Téxon, et al. BMC Plant Biol. 2019;19:560. PMC6921603, F6

Caption: Schematic representation of magnoflorine biosynthetic pathway and the expression profile of those unigenes of the C. draco species which coding for the enzymes involved. In the figure, the molecular structure of each proposed intermediate is represented, followed by the enzymes (acronyms shown in red) and their corresponding orthologs identified in the C. draco transcriptome. Expression profiles representing the abundance of the transcripts (FPKM) in each organ analysed are also shown for each of the C. draco unigenes identified as orthologs of the reference enzymes. Acronyms: TYDC (tyrosine decarboxylase); NCS ((S)-norcoclaurine synthase); 6OMT ((S)-norcoclaurine 6-O-methyltransferase); CNMT ((S)-coclaurine N-methyltransferase); NMCH ((S)-N-methylcoclaurine 3′-hydroxylase, CYP82B subfamily); 4’OMT ((S)3′-hydroxy N-methylcoclaurine 4′-O-methyltransferase); CTS ((S)-corytuberine synthase, CYP80G2)
